Pathway figure: A light-driven de novo hole bifurcating system is shown
Paper: Design of Light Driven Hole Bifurcating Proteins. Xiao Huang, et al. ACS Cent Sci. 2025 Aug 27;11(10). PMC12550633, F2

Caption: A schematic representation of a light-driven de novo hole bifurcating system is shown. Two flashes, in rapid succession, oxidize nearby Trp residues using photogenerated Ru­(III) species attached to the protein (via a flash-quench scheme). The photogenerated holes hop on “hot” and “cold” hole transport pathways. The holes arrive at the termini of the pathways. The redox cycle is completed when the initial electron quencher rereduces these terminal species
